Reaction: CO2 + 13-deoxycarminomycin = H(+) + 10-carboxy-13-deoxycarminomycin
Mass and charge balanced.
Compounds:
- CO2 (MNXM13; chebi:16526), CO2, charge 0, SMILES O=C=O
- 13-deoxycarminomycin (MNXM5424; chebi:140329), C26H30NO9, charge 1, SMILES CC[C@]1(O)CC2=C(C(O)=C3C(=O)C4=C(O)C=CC=C4C(=O)C3=C2O)[C@@H](O[C@H]2C[C@H]([NH3+])[C@H](O)[C@H](C)O2)C1
- H(+) (MNXM1; mnx:PROTON), H, charge 1, SMILES [H+]
- 10-carboxy-13-deoxycarminomycin (MNXM6625; chebi:77077), C27H29NO11, charge 0, SMILES CC[C@@]1(O)C[C@H](O[C@H]2C[C@H]([NH3+])[C@H](O)[C@H](C)O2)C2=C(C(O)=C3C(=O)C4=CC=CC(O)=C4C(=O)C3=C2O)[C@H]1C(=O)[O-]

The same reaction in each source database:
- KEGG: 10-Carboxy-13-deoxycarminomycin <=> 13-Deoxycarminomycin + CO2
- MetaCyc: 10-carboxy-3-deoxycarminomycin + H+ => 13-deoxycarminomycin + CO2
- ModelSEED: H+ + D 788-1 = CO2 + 13-Deoxycarminomycin
- ModelSEED: H+ + 10-carboxy-3-deoxycarminomycin = CO2 + 13-Deoxycarminomycin

Names: 10-carboxy-3-deoxycarminomycin decarboxylase; R06686
EC numbers: 4.1.1
Source identifiers: KEGG R06686, MetaCyc RXN-14827, ModelSEED rxn04518, ModelSEED rxn41577
MetaNetX MNXR110452
